Possible Homo sapiens genes, matched automatically to the figure's text: PCNA, POLE, POLE2

Caption: Visualization of the cell cycle pathway from WikiPathways. (A) Visualizing the results after comparing the bovine responders versus nonresponders. Every colored rectangle represents a gene that had been measured in the bovine dataset. Red color indicates upregulation, blue color indicates downregulation. The higher the intensity of the color, the higher the up- or downregulation. (B) Visualizing the LogFC of the responders and the nonresponders as calculated in Formula 1. Every colored rectangle represents a gene that had been measured in the bovine dataset. The first part of the rectangle represents the responders, and the second part of the rectangle represents the nonresponders. Red color indicates upregulation, blue color indicates downregulation. The higher the intensity of the color, the higher the up- or downregulation.
Paper: The Molecular Processes in the Trabecular Meshwork After Exposure to Corticosteroids and in Corticosteroid-Induced Ocular Hypertension. Ilona Liesenborghs, et al. Invest Ophthalmol Vis Sci. 2020 Apr;61(4):24. PMC7401422, F3
Pathway figure: Visualization of the cell cycle pathway from WikiPathways
